Regulon: MetR regulon
Species: Acidovorax sp. JS42
Database: RegPrecise 3
Biological process: Methionine biosynthesis
Effector: Homocysteine
Regulator family: LysR
Regulator locus tag: Ajs_1631
Regulog: MetR - Comamonadaceae
Regulator type: Transcription factor
Size: 2 genes in 2 operons
Method: comparative genomics reconstruction; positions are relative to the first gene's start codon

Regulated operons:
Operon metE
  Sites: ATTAGAAATATTCAA at -99 (score 4); TTTCGTTTGAATCAT at -68 (score 3.4)
  metE (Ajs_1630): 5-methyltetrahydropteroyltriglutamate--homocysteine methyltransferase (EC 2.1.1.14)
Operon metR
  Sites: ATGATTCAAACGAAA at -44 (score 3.4); TTGAATATTTCTAAT at -13 (score 4)
  metR (Ajs_1631): Homocysteine-responsive transcriptional regulator of methionine metabolism, LysR family
